Curated chemical-gene interactions, Comparative Toxicogenomics Database
Organism: Homo sapiens

Interactions in context:
- the compound inhibits the reaction [[Lipopolysaccharides co-treated with Adenosine Triphosphate] results in increased activity of CASP1 protein] (PMID 25448682)
- CYP3A4 protein results in increased glutathionylation of the compound (PMID 32484342)
- the compound inhibits the reaction [Lipopolysaccharides results in increased expression of IL18 protein] (PMID 25448682)
- the compound inhibits the reaction [Lipopolysaccharides results in increased expression of IL1B protein] (PMID 25448682)
- the compound inhibits the reaction [Lipopolysaccharides results in increased phosphorylation of NFKBIA protein] (PMID 25448682)
- the compound inhibits the reaction [Lipopolysaccharides results in increased activity of NOS2 protein] (PMID 25448682)
- the compound inhibits the reaction [Lipopolysaccharides results in increased phosphorylation of and affects the localization of RELA protein] (PMID 25448682)

Effects on cell and tissue processes:
- [Ketoconazole results in decreased glutathione derivative biosynthetic process] which results in decreased glutathionylation of the compound, in Microsomes, Liver (PMID 32484342)
- the compound inhibits the reaction [Lipopolysaccharides results in increased nitric oxide biosynthetic process], in Macrophages, Cell Line, Tumor (PMID 25448682)
- the compound inhibits the reaction [[Lipopolysaccharides co-treated with Adenosine Triphosphate] results in increased reactive oxygen species metabolic process], in Macrophages, Cell Line, Tumor (PMID 25448682)

Compound: fraxinellone (MeSH C075391)
